Organism: Amanita muscaria (strain Koide BX008)

Member: AMP-binding domain-containing enzyme iboA, gene iboA, UniProt A0A0C2W6G2, EC 6.2.-.-
  Cofactors: Mg(2+)
  Function: AMP-binding domain-containing enzyme; part of the gene cluster that mediates the biosynthesis of the psychoactive metabolites ibotenic acid and muscimol (PubMed:32233056). The first committed step is glutamate hydroxylation by the 2-oxoglutarate-dependent dioxygenase iboH, and the last step is decarboxylation of ibotenic acid to muscimol by the decarboxylase iboD (PubMed:32233056). The order of the intermediate reactions is somewhat ambiguous (Probable). IboA likely activates the carboxylic acid at position 5 to introduce an amide bond, and the flavin monooxygenase iboF generates the N-O bond (Probable). There are several options for the latter step (Probable). One option is that iboF directly hydroxylates the amide nitrogen formed by iboA to produce a hydroxamic acid species (Probable). Another option is that iboF hydroxylates an external N-containing compound, whose resulting N-O bond is subsequently introduced into the hydroxyglutamate scaffold (Probable). The paralogous PLP-dependent cystathionine gamma-synthase-like enzymes iboG1 and iboG2 are likely involved in substitution of the OH group at position 3 by the O-N moiety (Probable). The first cyclic intermediate is most probably tricholomic acid which is likely desaturated to ibotenic acid by the cytochrome P450 monooxygenase iboC (Probable).
  Evidence for the pathway: curator inference (PMID:32233056)
Member: Cytochrome P450 monooxygenase iboC, gene iboC, UniProt A0A0C2W6G6, EC 1.-.-.-
  Cofactors: heme
  Location: Membrane; Single-pass membrane protein
  Function: Cytochrome P450 monooxygenase; part of the gene cluster that mediates the biosynthesis of the psychoactive metabolites ibotenic acid and muscimol (PubMed:32233056). The first committed step is glutamate hydroxylation by the 2-oxoglutarate-dependent dioxygenase iboH, and the last step is decarboxylation of ibotenic acid to muscimol by the decarboxylase iboD (PubMed:32233056). The order of the intermediate reactions is somewhat ambiguous (Probable). IboA likely activates the carboxylic acid at position 5 to introduce an amide bond, and the flavin monooxygenase iboF generates the N-O bond (Probable). There are several options for the latter step (Probable). One option is that iboF directly hydroxylates the amide nitrogen formed by iboA to produce a hydroxamic acid species (Probable). Another option is that iboF hydroxylates an external N-containing compound, whose resulting N-O bond is subsequently introduced into the hydroxyglutamate scaffold (Probable). The paralogous PLP-dependent cystathionine gamma-synthase-like enzymes iboG1 and iboG2 are likely involved in substitution of the OH group at position 3 by the O-N moiety (Probable). The first cyclic intermediate is most probably tricholomic acid which is likely desaturated to ibotenic acid by the cytochrome P450 monooxygenase iboC (Probable).
  Evidence for the pathway: curator inference (PMID:32233056)
Member: Decarboxylase iboD, gene iboD, UniProt A0A0C2SRU0, EC 4.1.1.-
  Function: Decarboxylase; part of the gene cluster that mediates the biosynthesis of the psychoactive metabolites ibotenic acid and muscimol (PubMed:32233056). The first committed step is glutamate hydroxylation by the 2-oxoglutarate-dependent dioxygenase iboH, and the last step is decarboxylation of ibotenic acid to muscimol by the decarboxylase iboD (PubMed:32233056). The order of the intermediate reactions is somewhat ambiguous (Probable). IboA likely activates the carboxylic acid at position 5 to introduce an amide bond, and the flavin monooxygenase iboF generates the N-O bond (Probable). There are several options for the latter step (Probable). One option is that iboF directly hydroxylates the amide nitrogen formed by iboA to produce a hydroxamic acid species (Probable). Another option is that iboF hydroxylates an external N-containing compound, whose resulting N-O bond is subsequently introduced into the hydroxyglutamate scaffold (Probable). The paralogous PLP-dependent cystathionine gamma-synthase-like enzymes iboG1 and iboG2 are likely involved in substitution of the OH group at position 3 by the O-N moiety (Probable). The first cyclic intermediate is most probably tricholomic acid which is likely desaturated to ibotenic acid by the cytochrome P450 monooxygenase iboC (Probable).
  Evidence for the pathway: curator inference (PMID:32233056)
Member: Flavin-containing monooxygenase iboF, gene iboF, UniProt A0A0C2WKN2, EC 1.8.-.-
  Cofactors: FAD
  Function: Flavin-containing monooxygenase; part of the gene cluster that mediates the biosynthesis of the psychoactive metabolites ibotenic acid and muscimol (PubMed:32233056). The first committed step is glutamate hydroxylation by the 2-oxoglutarate-dependent dioxygenase iboH, and the last step is decarboxylation of ibotenic acid to muscimol by the decarboxylase iboD (PubMed:32233056). The order of the intermediate reactions is somewhat ambiguous (Probable). IboA likely activates the carboxylic acid at position 5 to introduce an amide bond, and the flavin monooxygenase iboF generates the N-O bond (Probable). There are several options for the latter step (Probable). One option is that iboF directly hydroxylates the amide nitrogen formed by iboA to produce a hydroxamic acid species (Probable). Another option is that iboF hydroxylates an external N-containing compound, whose resulting N-O bond is subsequently introduced into the hydroxyglutamate scaffold (Probable). The paralogous PLP-dependent cystathionine gamma-synthase-like enzymes iboG1 and iboG2 are likely involved in substitution of the OH group at position 3 by the O-N moiety (Probable). The first cyclic intermediate is most probably tricholomic acid which is likely desaturated to ibotenic acid by the cytochrome P450 monooxygenase iboC (Probable).
  Evidence for the pathway: curator inference (PMID:32233056)
Member: Cystathionine gamma-synthase-like enzyme iboG1, gene iboG1, UniProt A0A0C2WKN7, EC 4.4.-.-
  Cofactors: pyridoxal 5'-phosphate
  Function: Cystathionine gamma-synthase-like enzyme; part of the gene cluster that mediates the biosynthesis of the psychoactive metabolites ibotenic acid and muscimol (PubMed:32233056). The first committed step is glutamate hydroxylation by the 2-oxoglutarate-dependent dioxygenase iboH, and the last step is decarboxylation of ibotenic acid to muscimol by the decarboxylase iboD (PubMed:32233056). The order of the intermediate reactions is somewhat ambiguous (Probable). IboA likely activates the carboxylic acid at position 5 to introduce an amide bond, and the flavin monooxygenase iboF generates the N-O bond (Probable). There are several options for the latter step (Probable). One option is that iboF directly hydroxylates the amide nitrogen formed by iboA to produce a hydroxamic acid species (Probable). Another option is that iboF hydroxylates an external N-containing compound, whose resulting N-O bond is subsequently introduced into the hydroxyglutamate scaffold (Probable). The paralogous PLP-dependent cystathionine gamma-synthase-like enzymes iboG1 and iboG2 are likely involved in substitution of the OH group at position 3 by the O-N moiety (Probable). The first cyclic intermediate is most probably tricholomic acid which is likely desaturated to ibotenic acid by the cytochrome P450 monooxygenase iboC (Probable).
  Evidence for the pathway: curator inference (PMID:32233056)
Member: Cystathionine gamma-synthase-like enzyme iboG2, gene iboG2, UniProt A0A0C2S258, EC 4.4.-.-
  Cofactors: pyridoxal 5'-phosphate
  Function: Cystathionine gamma-synthase-like enzyme; part of the gene cluster that mediates the biosynthesis of the psychoactive metabolites ibotenic acid and muscimol (PubMed:32233056). The first committed step is glutamate hydroxylation by the 2-oxoglutarate-dependent dioxygenase iboH, and the last step is decarboxylation of ibotenic acid to muscimol by the decarboxylase iboD (PubMed:32233056). The order of the intermediate reactions is somewhat ambiguous (Probable). IboA likely activates the carboxylic acid at position 5 to introduce an amide bond, and the flavin monooxygenase iboF generates the N-O bond (Probable). There are several options for the latter step (Probable). One option is that iboF directly hydroxylates the amide nitrogen formed by iboA to produce a hydroxamic acid species (Probable). Another option is that iboF hydroxylates an external N-containing compound, whose resulting N-O bond is subsequently introduced into the hydroxyglutamate scaffold (Probable). The paralogous PLP-dependent cystathionine gamma-synthase-like enzymes iboG1 and iboG2 are likely involved in substitution of the OH group at position 3 by the O-N moiety (Probable). The first cyclic intermediate is most probably tricholomic acid which is likely desaturated to ibotenic acid by the cytochrome P450 monooxygenase iboC (Probable).
  Evidence for the pathway: curator inference (PMID:32233056)
Member: 2-oxoglutarate-dependent dioxygenase iboH, gene iboH, UniProt A0A0C2SRU5, EC 1.14.11.76
  L-glutamate + 2-oxoglutarate + O2 => (3R)-3-hydroxy-L-glutamate + succinate + CO2 [RHEA:65752] PMID:32233056
  Cofactors: Fe(2+)
  Evidence for the pathway: experimental (PMID:32233056)

Pathway: Secondary metabolite biosynthesis in Amanita muscaria (strain Koide BX008).
